Pathway figure: Regulations of Nrf2 by several factors
Paper: Perspectives of the Nrf-2 signaling pathway in cancer progression and therapy. Priyanka Basak, et al. Toxicol Rep. 2017;4:306-318. PMC5615147, F2
Automatic matches of the figure's words to Homo sapiens gene names (unchecked): KEAP1, AHR, ARNT, JUN, SIAH2
Automatic matches of the figure's words to Mus musculus gene names (unchecked): Keap1, Ahr, Arnt, 106821731, Jun, Siah2

Caption: Regulations of Nrf2 by several factors. The green colour indicates upregulation of Nrf2 activity and the red colour indicates downregulation of Nrf2 activity.
